IL22RA1 (Homo sapiens): relations recorded in Comparative Toxicogenomics Database

IL22RA1 is affected by 2,3,7,8-tetrachlorodibenzodioxine [PMID 20106945, 23152189, 32109520]; Arsenic [PMID 32525701]; Arsenic Trioxide [PMID 22521957]; N(alpha)-methyl-L-tryptophan [PMID 31054353]; Rosiglitazone [PMID 25572481]; aflatoxin B1 [PMID 20106945]; aristolochic acid A [PMID 33212167]; benzo[a]pyrene [PMID 19152381, 27901495, 32234424]; caffeine [PMID 35688186]; copper(II) sulfate [PMID 19549813]; cyclosporin A [PMID 20106945, 25562108, 27989131]; formaldehyde [PMID 23649840]; kojic acid [PMID 16595896]; methotrexate [PMID 21678067]; methyl methanesulfonate [PMID 23649840]; paracetamol [PMID 29067470, 33387578]; perfluorononanoic acid [PMID 32588087]; quercetin [PMID 21632981]; sarin [PMID 19522546]; silicon dioxide [PMID 23806026]; sodium arsenite [PMID 29301061, 34032870]; valproic acid [PMID 29154799].